Curated chemical-gene interactions, Comparative Toxicogenomics Database
Organism: Mus musculus

Effects on cell and tissue processes:
- [Glyphosate affects amino acid metabolic process] which results in increased abundance of the compound, in Testis (PMID 37087751)
- [2-chloroethyl ethyl sulfide affects metabolic process] which results in increased abundance of the compound, in Plasma (PMID 34534560)
- [furan affects xenobiotic metabolic process] which results in increased abundance of the compound, in Liver (PMID 32251705)

Compound: N-acetylaspartate (MeSH C000179)
